MNXR171420: reaction in the MetaNetX namespace

Reaction: a tRNA with a 3' CCA end + diphosphate = a tRNA with a 3' CC end + ATP
Not balanced or not checked.
Compounds:
- a tRNA with a 3' CCA end (MNXM1090135; rheaG:10468)
- diphosphate (MNXM11; chebi:33019), HO7P2, charge -3, SMILES [H]OP(=O)([O-])OP(=O)([O-])[O-]
- a tRNA with a 3' CC end (MNXM1091092; rheaG:15488)
- ATP (MNXM3; chebi:30616), C10H12N5O13P3, charge -4, SMILES NC1=NC=NC2=C1N=CN2[C@@H]1O[C@H](COP(=O)([O-])OP(=O)([O-])OP(=O)([O-])[O-])[C@@H](O)[C@H]1O

The same reaction in each source database:
- Rhea 60012: a tRNA with a 3' CC end + ATP = a tRNA with a 3' CCA end + diphosphate
